Type: complex
Organism: Homo sapiens

Targets:
- [this complex] up-regulates Platelet_aggregation (phenotype) (indirect). PMID 32644488
- [this complex] up-regulates the activity of FLNA by relocalization. PMID 16293600

Regulator: GPIb-IX-V complex
Identifier: SIGNOR-C270
Members: GP1BA, GP1BB, GP9, GP5